Category: neurotensin
Organism: Homo sapiens
Source: HGNC, functional category of intercellular communication
Parent category: receptor

Members (2):
1. NTSR1, NTSR2